EC 4.4.1.13: cysteine-S-conjugate beta-lyase (BRENDA) (part 4 of 5)
Reaction: an L-cysteine-S-conjugate + H2O = a thiol + NH3 + pyruvate

Holt, S.; Cordente, A.G.; Williams, S.J.; Capone, D.L.; Jitjaroen, W.; Menz, I.R., Curtin, C.; Anderson, P.A. Engineering Saccharomyces cerevisiae to release 3-mercaptohexan-1-ol during fermentation through overexpression of an S. cerevisiae gene, STR3, for improvement of wine aroma (2011), Appl. Environ. Microbiol., 77, 3626-3632.
Organisms: Saccharomyces cerevisiae, Saccharomyces cerevisiae EC1118
Protein: STR3 (E3VL26) [Saccharomyces cerevisiae, Saccharomyces cerevisiae EC1118]
Natural substrates and products: L-cystathionine + H2O -> L-homocysteine + NH3 + pyruvate (100% activity) [Saccharomyces cerevisiae, Saccharomyces cerevisiae EC1118]
Substrates and products: (S)-4-(4-methylpentan-2-one)-L-cysteine + H2O -> 4-mercapto-4-methylpentan-2-one + NH3 + pyruvate (product: Str3p is able to release 0.0123 mM 4-mercapto-4-methylpentan-2-one from 2 mM concentration of its precursor S-(2-methyl-4-oxopentan-2-yl)-L-cysteine) [Saccharomyces cerevisiae]; L-cysteine + H2O -> ? (1.0% activity compared to L-cystathionine) [Saccharomyces cerevisiae, Saccharomyces cerevisiae EC1118]; L-cystine + H2O -> ? (22% activity compared to L-cystathionine) [Saccharomyces cerevisiae]; L-djenkolate + H2O -> pyruvate + NH3 + ? (most effective substrate, 154% activity compared to L-cystathionine) [Saccharomyces cerevisiae]; no alpha-ketobutyrate is detected with any of the substrates susceptible for beta-lyase activity, confirming that Str3p has only beta-lyase activity. L-methionine is no substrate for Str3p [Saccharomyces cerevisiae, Saccharomyces cerevisiae EC1118]; S-(1-hydroxyhexan-3-yl)-L-cysteine + H2O -> 3-mercaptohexan-1-ol + NH3 + pyruvate (product: Str3p is able to release 0.0021 mM 3-mercaptohexan-1-ol from 2 mM concentrations of its precursor (S)-3-(hexan-1-ol)-L-cysteine) [Saccharomyces cerevisiae]; S-ethyl-L-cysteine -> ? (9.0% activity compared to L-cystathionine) [Saccharomyces cerevisiae, Saccharomyces cerevisiae EC1118]; S-methyl-L-cysteine + H2O -> ? (7.4% activity compared to L-cystathionine) [Saccharomyces cerevisiae, Saccharomyces cerevisiae EC1118]
Cofactors: pyridoxal 5'-phosphate (dependent on) [Saccharomyces cerevisiae]
KM: 0.096 mM for L-cystathionine (in 50 mM phosphate buffer, pH 8.5, 0.02 mM pyridoxal 5'-phosphate, 1 mM EDTA, at 37°C) [Saccharomyces cerevisiae]; 0.178 mM for L-djenkolate (in 50 mM phosphate buffer, pH 8.5, 0.02 mM pyridoxal 5'-phosphate, 1 mM EDTA, at 37°C) [Saccharomyces cerevisiae]
kcat: 0.91 s-1 for L-cystathionine (in 50 mM phosphate buffer, pH 8.5, 0.02 mM pyridoxal 5'-phosphate, 1 mM EDTA, at 37°C) [Saccharomyces cerevisiae]; 1.27 s-1 for L-djenkolate (in 50 mM phosphate buffer, pH 8.5, 0.02 mM pyridoxal 5'-phosphate, 1 mM EDTA, at 37°C) [Saccharomyces cerevisiae]
Specific activity: 1258 µmol/min/mg (using L-cystathionine as substrate,in 50 mM phosphate buffer, pH 8.5, 0.02 mM pyridoxal 5'-phosphate, 1 mM EDTA, at 37°C) [Saccharomyces cerevisiae]
Expression: up-regulated (STR3 transcript levels in the modified strain VIN 13 are 18fold higher at day 5 but only 50% higher by the end of grape juice fermentation. In the VIN 13 control strain, the level of STR3 transcript under the control of its native promoter increase 12.3fold between day 5 and day 15 of fermentation) [Saccharomyces cerevisiae]
Subunits: homotetramer (4 * 52000, SDS-PAGE) [Saccharomyces cerevisiae]; homotetramer (4 * 53000, estimated from amino acid sequence) [Saccharomyces cerevisiae]
Molecular weight: 52000 Da (4 * 52000, SDS-PAGE) [Saccharomyces cerevisiae]; 53000 Da (4 * 53000, estimated from amino acid sequence) [Saccharomyces cerevisiae]; 195000 Da (gel filtration) [Saccharomyces cerevisiae]
pH optimum: 8.8 (using L-cystathionine as substrate) [Saccharomyces cerevisiae]
pH range: 7-10.5 (using L-cystathionine as substrate, no significant activity is observed below pH 7.0 or above pH 10.5) [Saccharomyces cerevisiae]
Stability: the buffer exchange conditions to stabilize the isolated protein and maintain its enzymatic activity include 500 mM KCl and 20 mM EDTA. By including 10% (w/v) glycerol in the buffer, less than 6% of the activity is lost in a freeze-thaw cycle, compared to the 56% loss in the presence of 10 mM imidazole [Saccharomyces cerevisiae]
Cloning: expressed in Saccharomyces cerevisiae strain VIN 13 and in Escherichia coli BL21(DE3) cells [Saccharomyces cerevisiae]
Purification: Ni-Sepharose column chromatography [Saccharomyces cerevisiae]
Application: food industry (improvement of wine aroma during fermentation of a Vitis vinifera cultivar Sauvignon blanc juice) [Saccharomyces cerevisiae]
Names used: CBL [Saccharomyces cerevisiae]; Str3p [Saccharomyces cerevisiae]

Sengupta, N.; Alam, S.I. In vivo studies of Clostridium perfringens in mouse gas gangrene model (2011), Curr. Microbiol., 62, 999-1008.
Organisms: Clostridium perfringens
Function: physiological function (expression in cells colonized in mice. CBL appears to be over-expressed in vivo after 2 and 6 h of infection)
Source tissue: expression in cells colonized in mice. CBL appears to be over-expressed in vivo after 2 and 6 h of infection
Names used: CBL

Katayama, R.; Nagata, S.; Iida, H.; Yamagishi, N.; Yamashita, T.; Furuhama, K. Possible role of cysteine-S-conjugate beta-lyase in species differences in cisplatin nephrotoxicity (2011), Food Chem. Toxicol., 49, 2053-2059.
Organisms: Canis lupus familiaris, Canis lupus familiaris Madnine Darbine, Felis sp., Mus musculus, Mus musculus BALB/cCrSlc, Oryctolagus cuniculus, Oryctolagus cuniculus New Zealand White, Rattus norvegicus, Rattus norvegicus Fischer 344
Inhibitors (-): aminooxyacetic acid hemihydrochloride [Canis lupus familiaris, Felis sp., Mus musculus, Oryctolagus cuniculus, Rattus norvegicus]
Function: malfunction (enzyme inhibition reduces renal injuries due to cisplatin in rats. The cytotoxicity of cisplatin is dependent on the expression level of enzyme mRNA in the respective renal cells) [Rattus norvegicus]; malfunction (the cytotoxicity of cisplatin is dependent on the expression level of enzyme mRNA in the respective renal cells) [Mus musculus, Oryctolagus cuniculus, Canis lupus familiaris, Felis sp.]; metabolism (the enzyme may play a crucial role in the metabolism of platinum-cysteine conjugates) [Mus musculus, Rattus norvegicus, Oryctolagus cuniculus, Canis lupus familiaris, Felis sp.]
Localisation: mitochondrion [Mus musculus, Rattus norvegicus, Oryctolagus cuniculus, Canis lupus familiaris, Felis sp.]
Source tissue: cell culture [Mus musculus, Rattus norvegicus]; kidney [Mus musculus, Rattus norvegicus, Oryctolagus cuniculus, Canis lupus familiaris, Felis sp.]; renal cortex [Mus musculus, Rattus norvegicus, Oryctolagus cuniculus, Canis lupus familiaris, Felis sp.]
Subunits: x * 37000, about, SDS-PAGE [Mus musculus, Rattus norvegicus, Oryctolagus cuniculus, Canis lupus familiaris, Felis sp.]
Molecular weight: 37000 Da (x * 37000, about, SDS-PAGE) [Mus musculus, Rattus norvegicus, Oryctolagus cuniculus, Canis lupus familiaris, Felis sp.]
Names used: C-S lyase [Mus musculus, Rattus norvegicus, Oryctolagus cuniculus, Canis lupus familiaris, Felis sp.]

Jaworski, A.F.; Aitken, S.M. Exploration of the six tryptophan residues of Escherichia coli cystathionine beta-lyase as probes of enzyme conformational change (2013), Arch. Biochem. Biophys., 538, 138-144.
Organisms: Escherichia coli
Protein: metC (P06721)
Natural substrates and products: L-cystathionine + H2O -> L-homocysteine + pyruvate + NH3
Cofactors: pyridoxal 5'-phosphate
KM: Michaelis-Menten kinetics; 0.101 mM for L-cystathionine (pH 8.5, 25°C, recombinant mutant W131F); 0.116 mM for L-cystathionine (pH 8.5, 25°C, recombinant wild-type enzyme); 0.121 mM for L-cystathionine (pH 8.5, 25°C, recombinant mutant W188F); 0.131 mM for L-cystathionine (pH 8.5, 25°C, recombinant mutant W276F); 0.148 mM for L-cystathionine (pH 8.5, 25°C, recombinant mutant W131F/W188F/W230F/W276F/W300F); 0.161 mM for L-cystathionine (pH 8.5, 25°C, recombinant mutant W300F); 0.171 mM for L-cystathionine (pH 8.5, 25°C, recombinant mutant W131FF/W230FF/W276F); 0.19 mM for L-cystathionine (pH 8.5, 25°C, recombinant mutant W230F); 0.27 mM for L-cystathionine (pH 8.5, 25°C, recombinant mutant W131F/W188F/W230F/W276F); 0.31 mM for L-cystathionine (pH 8.5, 25°C, recombinant mutant W131F/W230F/W276F/W300F); 0.91 mM for L-cystathionine (pH 8.5, 25°C, recombinant mutant W340F); 1 mM for L-cystathionine (pH 8.5, 25°C, recombinant mutant W131F/W230F/W276F/W340F); 1.05 mM for L-cystathionine (pH 8.5, 25°C, recombinant mutant W131F/W188F/W276F/W300F/W340F); 1.26 mM for L-cystathionine (pH 8.5, 25°C, recombinant mutant W131F/W230F/W276F/W300F/W340F); 1.8 mM for L-cystathionine (pH 8.5, 25°C, recombinant mutant W131F/W188F/W230F/W276F/W300F/W340F); 1.8 mM for L-cystathionine (pH 8.5, 25°C, recombinant mutant W131F/W188F/W230F/W276F/W340F); 2 mM for L-cystathionine (pH 8.5, 25°C, recombinant mutant W188F/W230F/W276F/W300F/W340F); 2.1 mM for L-cystathionine (pH 8.5, 25°C, recombinant mutant W131F/W188F/W230F/W300F/W340F)
kcat: 25.4 s-1 for L-cystathionine (pH 8.5, 25°C, recombinant mutant W131F/W188F/W230F/W276F); 31.7 s-1 for L-cystathionine (pH 8.5, 25°C, recombinant mutant W131F/W188F/W230F/W276F/W300F); 35.1 s-1 for L-cystathionine (pH 8.5, 25°C, recombinant mutant W131F/W188F/W276F/W300F/W340F); 38 s-1 for L-cystathionine (pH 8.5, 25°C, recombinant mutant W131F/W188F/W230F/W300F/W340F); 38.1 s-1 for L-cystathionine (pH 8.5, 25°C, recombinant mutant W188F); 40 s-1 for L-cystathionine (pH 8.5, 25°C, recombinant mutant W131F/W188F/W230F/W276F/W340F); 42 s-1 for L-cystathionine (pH 8.5, 25°C, recombinant mutant W188F/W230F/W276F/W300F/W340F); 42.5 s-1 for L-cystathionine (pH 8.5, 25°C, recombinant mutant W300F); 45.3 s-1 for L-cystathionine (pH 8.5, 25°C, recombinant mutant W131F); 46 s-1 for L-cystathionine (pH 8.5, 25°C, recombinant mutant W131F/W188F/W230F/W276F/W300F/W340F); 54 s-1 for L-cystathionine (pH 8.5, 25°C, recombinant mutant W131F/W230F/W276F/W300F/W340F); 54.5 s-1 for L-cystathionine (pH 8.5, 25°C, recombinant wild-type enzyme); 54.5 s-1 for L-cystathionine (pH 8.5, 25°C, recombinant mutant W131FF/W230FF/W276F); 55.9 s-1 for L-cystathionine (pH 8.5, 25°C, recombinant mutant W230F); 60.4 s-1 for L-cystathionine (pH 8.5, 25°C, recombinant mutant W276F); 60.7 s-1 for L-cystathionine (pH 8.5, 25°C, recombinant mutant W340F); 65 s-1 for L-cystathionine (pH 8.5, 25°C, recombinant mutant W131F/W230F/W276F/W340F); 74 s-1 for L-cystathionine (pH 8.5, 25°C, recombinant mutant W131F/W230F/W276F/W300F)
kcat/KM: 18 mM-1 s-1 for L-cystathionine (pH 8.5, 25°C, recombinant mutant W131F/W188F/W230F/W300F/W340F); 21 mM-1 s-1 for L-cystathionine (pH 8.5, 25°C, recombinant mutant W188F/W230F/W276F/W300F/W340F); 23 mM-1 s-1 for L-cystathionine (pH 8.5, 25°C, recombinant mutant W131F/W188F/W230F/W276F/W340F); 25 mM-1 s-1 for L-cystathionine (pH 8.5, 25°C, recombinant mutant W131F/W188F/W230F/W276F/W300F/W340F); 33 mM-1 s-1 for L-cystathionine (pH 8.5, 25°C, recombinant mutant W131F/W188F/W276F/W300F/W340F); 43 mM-1 s-1 for L-cystathionine (pH 8.5, 25°C, recombinant mutant W131F/W230F/W276F/W300F/W340F); 66 mM-1 s-1 for L-cystathionine (pH 8.5, 25°C, recombinant mutants W340F and W131F/W230F/W276F/W340F); 94 mM-1 s-1 for L-cystathionine (pH 8.5, 25°C, recombinant mutant W131F/W188F/W230F/W276F); 213 mM-1 s-1 for L-cystathionine (pH 8.5, 25°C, recombinant mutant W131F/W188F/W230F/W276F/W300F); 240 mM-1 s-1 for L-cystathionine (pH 8.5, 25°C, recombinant mutant W131F/W230F/W276F/W300F); 260 mM-1 s-1 for L-cystathionine (pH 8.5, 25°C, recombinant mutant W300F); 300 mM-1 s-1 for L-cystathionine (pH 8.5, 25°C, recombinant mutant W230F); 315 mM-1 s-1 for L-cystathionine (pH 8.5, 25°C, recombinant mutant W188F); 320 mM-1 s-1 for L-cystathionine (pH 8.5, 25°C, recombinant mutant W131FF/W230FF/W276F); 450 mM-1 s-1 for L-cystathionine (pH 8.5, 25°C, recombinant mutant W131F); 460 mM-1 s-1 for L-cystathionine (pH 8.5, 25°C, recombinant mutant W276F); 470 mM-1 s-1 for L-cystathionine (pH 8.5, 25°C, recombinant wild-type enzyme)
Function: conserved residues W188 and W340 are situated at the core of the domain interface that forms the active-site cleft, W188 is a useful probe of subtle conformational changes at the domain interface and active site. The active site, containing the pyridoxal 5'-phosphate cofactor is situated at the interface between the catalytic (residues 61-256) and C-terminal (residues 257-395) domains. The N-terminal domain (residues 1-60) contributes to the active site of the neighboring subunit
Variants: W131F (site-directed mutagenesis, below 2fold increase in KM and kcat for L-cystathionine and by less than 1.7°C reduced midpoint of thermal denaturation, monitored by circular dichroism spectroscopy, compared to the wild-type enzyme); W131F/W188F/W230F/W276F (site-directed mutagenesis, below 2fold increase in KM and kcat for L-cystathionine and by less than 1.7°C reduced midpoint of thermal denaturation, monitored by circular dichroism spectroscopy, compared to the wild-type enzyme); W131F/W188F/W230F/W276F/W300F (site-directed mutagenesis, below 2fold increase in KM and kcat for L-cystathionine and by less than 1.7°C reduced midpoint of thermal denaturation, monitored by circular dichroism spectroscopy, compared to the wild-type enzyme); W131F/W188F/W230F/W276F/W340F (site-directed mutagenesis, below 2fold increase in KM and kcat for L-cystathionine and by less than 1.7°C reduced midpoint of thermal denaturation, monitored by circular dichroism spectroscopy, compared to the wild-type enzyme); W131F/W188F/W230F/W300F/W340F (site-directed mutagenesis, below 2fold increase in KM and kcat for L-cystathionine and by less than 1.7°C reduced midpoint of thermal denaturation, monitored by circular dichroism spectroscopy, compared to the wild-type enzyme); W131F/W188F/W276F/W300F/W340F (site-directed mutagenesis, below 2fold increase in KM and kcat for L-cystathionine and by less than 1.7°C reduced midpoint of thermal denaturation, monitored by circular dichroism spectroscopy, compared to the wild-type enzyme); W131F/W230F/W276F (site-directed mutagenesis, below 2fold increase in KM and kcat for L-cystathionine and by less than 1.7°C reduced midpoint of thermal denaturation, monitored by circular dichroism spectroscopy, compared to the wild-type enzyme); W131F/W230F/W276F/W300F (site-directed mutagenesis, below 2fold increase in KM and kcat for L-cystathionine and by less than 1.7°C reduced midpoint of thermal denaturation, monitored by circular dichroism spectroscopy, compared to the wild-type enzyme); W131F/W230F/W276F/W300F/W340F (site-directed mutagenesis, below 2fold increase in KM and kcat for L-cystathionine and by less than 1.7°C reduced midpoint of thermal denaturation, monitored by circular dichroism spectroscopy, compared to the wild-type enzyme); W131F/W230F/W276F/W340F (site-directed mutagenesis, below 2fold increase in KM and kcat for L-cystathionine and by less than 1.7°C reduced midpoint of thermal denaturation, monitored by circular dichroism spectroscopy, compared to the wild-type enzyme); W188F (site-directed mutagenesis, below 2fold increase in KM and kcat for L-cystathionine and by 4.7°C reduced midpoint of thermal denaturation, monitored by circular dichroism spectroscopy, compared to the wild-type enzyme); W188F/W230F/W276F/W300F/W340F (site-directed mutagenesis, below 2fold increase in KM and kcat for L-cystathionine and by less than 1.7°C reduced midpoint of thermal denaturation, monitored by circular dichroism spectroscopy, compared to the wild-type enzyme); W230F (site-directed mutagenesis, below 2fold increase in KM and kcat for L-cystathionine and by less than 1.7°C reduced midpoint of thermal denaturation, monitored by circular dichroism spectroscopy, compared to the wild-type enzyme); W276F (site-directed mutagenesis, below 2fold increase in KM and kcat for L-cystathionine and by less than 1.7°C reduced midpoint of thermal denaturation, monitored by circular dichroism spectroscopy, compared to the wild-type enzyme); W300F (site-directed mutagenesis, below 2fold increase in KM and kcat for L-cystathionine and by less than 1.7°C reduced midpoint of thermal denaturation, monitored by circular dichroism spectroscopy, compared to the wild-type enzyme); W340F (site-directed mutagenesis, 8fold ncrease in KM for L-cystathionine compared to the wild-type enzyme)
pH optimum: 8.5 (assay at)
Temperature optimum: 25 °C (assay at)
Thermal stability: Tm values of wild-type and mutant enzymes, overview
Cloning: recombinant expression of His-tagged wild-type and mutant enzymes in Escherichia coli strain ER1821 metC::cat
Purification: recombinant His-tagged wild-type and mutant enzymes from Escherichia coli strain ER1821 metC::cat by nickel affinity chromatography
Names used: CBL

Manders, A.L.; Jaworski, A.F.; Ahmed, M.; Aitken, S.M. Exploration of structure-function relationships in Escherichia coli cystathionine gamma-synthase and cystathionine beta-lyase via chimeric constructs and site-specific substitutions (2013), Biochim. Biophys. Acta, 1834, 1044-1053.
Organisms: Escherichia coli
Protein: metC (P06721)
Natural substrates and products: L-cystathionine + H2O -> L-homocysteine + pyruvate + NH3
Substrates and products: O-acetyl-L-serine + H2O -> acetate + pyruvate + NH3
Cofactors: pyridoxal 5'-phosphate
KM: steady-state kinetics; 0.068 mM for L-cystathionine (pH 8.5, 25°C, recombinant mutant S32A); 0.104 mM for L-cystathionine (pH 8.5, 25°C, recombinant mutant S33A); 0.108 mM for L-cystathionine (pH 8.5, 25°C, recombinant wild-type enzyme); 0.22 mM for L-cystathionine (pH 8.5, 25°C, recombinant mutant K42A); 3.8 mM for L-cystathionine (pH 8.5, 25°C, recombinant chimeric mutant enzyme eCGS-sC-eCBL)
kcat: 4.24 s-1 for L-cystathionine (pH 8.5, 25°C, recombinant mutant S33A); 6.78 s-1 for L-cystathionine (pH 8.5, 25°C, recombinant mutant S32A); 6.8 s-1 for L-cystathionine (pH 8.5, 25°C, recombinant chimeric mutant enzyme eCGS-sC-eCBL); 40.7 s-1 for L-cystathionine (pH 8.5, 25°C, recombinant mutant K42A); 45.3 s-1 for L-cystathionine (pH 8.5, 25°C, recombinant wild-type enzyme)
kcat/KM: 1.76 mM-1 s-1 for L-cystathionine (pH 8.5, 25°C, recombinant chimeric mutant enzyme eCGS-sC-eCBL); 9.8 mM-1 s-1 for L-cystathionine (pH 8.5, 25°C, recombinant chimeric mutant enzyme eCGS-sN-eCBL); 41 mM-1 s-1 for L-cystathionine (pH 8.5, 25°C, recombinant mutant S33A); 99 mM-1 s-1 for L-cystathionine (pH 8.5, 25°C, recombinant mutant S32A); 190 mM-1 s-1 for L-cystathionine (pH 8.5, 25°C, recombinant mutant K42A); 420 mM-1 s-1 for L-cystathionine (pH 8.5, 25°C, recombinant wild-type enzyme)
Function: cystathionine gamma-synthase, EC 2.5.1.48, and cystathionine beta-lyase sequence and structure comparison, both belonging to the gamma-subfamily of fold-type I, overview
Variants: K42A (site-directed mutagenesis, the mutant shows slightly reduced catalytic efficiency compared to the wild-type enzyme); construction of 12 chimeric mutants of cystathionine gamma-synthase, EC 2.5.1.48, and cystathionine beta-lyase to probe the roles of two structurally distinct, about 25-residue segments situated in proximity to the amino and carboxy termini and located at the entrance of the active-site. The exchange of the targeted regions impairs the activity of the resulting enzymes, but does not produce a corresponding interchange of reaction specificity, catalytic efficiency of the native reactions is reduced by at least 95fold, and alpha,beta versus alpha,gamma-elimination specificity is not modified. The chimeric enzymes adopt a stable folded structure; S32A (site-directed mutagenesis, the mutant shows slightly reduced catalytic efficiency compared to the wild-type enzyme); S33A (site-directed mutagenesis, the mutant shows slightly reduced catalytic efficiency compared to the wild-type enzyme)
pH optimum: 8.5 (assay at)
Temperature optimum: 25 °C (assay at)
Cloning: expression of wild-type and chimeric mutant enzymes in Escherichia coli strain ER1821, in vivo complementation of methionine-auxotrophic Escherichia coli strains, lacking the genes encoding cystathionine gamma-synthase and cystathionine beta-lyase, with chimeric mutants
Names used: CBL

Reveal, B.S.; Paietta, J.V. Sulfur-regulated control of the met-2+ gene of Neurospora crassa encoding cystathionine beta-lyase (2013), BMC Res. Notes, 6, 259.
Organisms: Neurospora crassa
Protein: met-2 (Q1K8G0) (gene met-2+)
Natural substrates and products: L-cystathionine + H2O -> L-homocysteine + pyruvate + NH3
Cofactors: pyridoxal 5'-phosphate
Activators (+): CYS3 (a bZIP transcriptional activator, is the key regulator and necessary for regulation expression of the sulfur-related genes, binds on a consensus sequence for CYS3 binding)
Function: metabolism (cystathionine beta-lyase is part of the CYS3-controlled regulatory network); physiological function (cystathionine beta-lyase performs an essential role in the transsulfuration pathway by its primary reaction of forming homocysteine from cystathionine. It allows for the utilization of the intracellular pool of cystathionine for the synthesis of homocysteine which serves as the immediate precursor to methionine)
Expression: down-regulated (in a activator knockout DELTAcys-3 mutant strain, the met-2+ transcript levels are substantially reduced under either low- or high-sulfur growth conditions); up-regulated (expression of met-2+ in wild-type Neurspora crassa increases 3.1fold under sulfur-limiting growth conditions as compared to the transcript levels seen under high sulfur growth conditions, i.e., repressing conditions)
Cloning: gene met-2+, DNA and amino acid sequence determination and analysis, presence of CYS3 activator binding sites on the met-2+ promoter, quantitative enzyme expression analysis
Names used: beta-cystathionase

Pinto, J.T.; Krasnikov, B.F.; Alcutt, S.; Jones, M.E.; Dorai, T.; Villar, M.T.; Artigues, A.; Li, J.; Cooper, A.J. Kynurenine aminotransferase III and glutamine transaminase L are identical enzymes that have cysteine S-conjugate beta-lyase activity and can transaminate L-selenomethionine (2014), J. Biol. Chem., 289, 30950-30961.
Organisms: Homo sapiens
Protein: KYAT3 (Q6YP21)
Substrates and products: L-selenomethionine -> HSe(CH3) + NH3 + 2-oxobutanoate; human KAT III/CCBL2, EC 2.6.1.7, possesses cysteine S-conjugate beta-lyase activity. KAtT III and glutamine transaminase L are identical enzymes; Se-methyl-L-selenocysteine + H2O -> HSe(CH3) + pyruvate + NH3
Specific activity: 0.163 µmol/min/mg (substrate Se-methyl-L-selenocysteine, pH 7.2, 37°C); 2.15 µmol/min/mg (substrate L-selenomethionine, pH 7.2, 37°C)
Subunits: x * 51000, SDS-PAGE and calculated
Molecular weight: 51000 Da
Names used: CCBL2; KAT III; KYAT3

Munt, O.; Prüfer, D.; Schulze Gronover, C. A novel C-S lyase from the latex-producing plant Taraxacum brevicorniculatum displays alanine aminotransferase and l-cystine lyase activity (2013), J. Plant Physiol., 170, 33-40.
Organisms: Taraxacum brevicorniculatum
Protein: bifunctional cystine C-S lyase and alanine aminotransferase, EC 2.6.1.2
Substrates and products: enzyme displays both cystine C-S lyase activity and alanine aminotransferase activity, Ec 2.6.1.2. No in vitro tyrosine aminotransferase activity is detetced
Function: physiological function (RNAi knockdown of the enzyme has no effect on phenotype)
Localisation: cytosol
Source tissue: expressed in all plant tissues, with relatively low levels in the latex and pedicel
Subunits: x * 46127, calculated
Molecular weight: 46127 Da
pI: 6 (calculated)

Yang, C.; Zhang, L.; Han, Q.; Liao, C.; Lan, J.; Ding, H.; Zhou, H.; Diao, X.; Li, J. Kynurenine aminotransferase 3/glutamine transaminase L/cysteine conjugate beta-lyase 2 is a major glutamine transaminase in the mouse kidney (2016), Biochem. Biophys. Rep., 8, 234-241 .
Organisms: Mus musculus
Protein: Kyat3 (Q71RI9)
Function: physiological function (enzyme catalyzes the transamination of kynurenine to kynurenic acid, and is identical to cysteine conjugate beta-lyase 2 and glutamine transaminase L. It is more efficient in transamination of glutamine with indo-3-pyruvate or oxaloacetate as aminogroup acceptor than the mouse KAT1)
Source tissue: kidney (much more abundant in the kidney than in the liver); liver (much more abundant in the kidney than in the liver)
Names used: KYAT3; kynurenine-oxoglutarate transaminase 3

Kato, S.; Oikawa, T. A novel bifunctional amino acid racemase with multiple substrate specificity, malY from Lactobacillus sakei LT-13 Genome-based identification and enzymological characterization (2018), Front. Microbiol., 9, 403 .
Organisms: Latilactobacillus sakei, Latilactobacillus sakei LT-13
Protein: A0A223K4L6 [Latilactobacillus sakei, Latilactobacillus sakei LT-13]
Natural substrates and products: L-cystathionine + H2O -> L-homocysteine + pyruvate + NH3 (overall reaction) [Latilactobacillus sakei]; L-cysteine + H2O -> ? + NH3 [Latilactobacillus sakei]; L-cystine + H2O -> ? + NH3 [Latilactobacillus sakei]; Ls-MalY is a bifunctional amino acid racemase with multiple substrate specificity, both the amino acid racemase and beta-lyase reactions of Ls-MalY are catalyzed at the same active site [Latilactobacillus sakei]
Substrates and products: enzyme Ls-MalY shows cystathionine beta-lyase and amino acid racemase activity (EC 5.1.1.10) with various amino acids, such as Ala, Arg, Asn, Glu, Gln, His, Leu, Lys, Met, Ser, Thr, Trp, and Val. The beta-lyase shows activity toward L-Cys, but not toward D-Cys, L-Ser, and D-Ser, substrate specificity, overview. Ls-MalY also shows beta-lyase activity with L-cystine and L-cystathionine. The epsilon-amino group of Lys233 in the primary structure of Ls-MalY likely bound to pyridoxal 5'-phosphate, and Lys233 is an essential residue for Ls-MalY to catalyze both the amino acid racemase and beta-lyase reactions. Tyr123 is a catalytic residue in the amino acid racemase reaction but strongly affects beta-lyase activity [Latilactobacillus sakei]
Cofactors: pyridoxal 5'-phosphate [Latilactobacillus sakei]
KM: 11.5 mM for L-cysteine (pH 10.0, 35°C, recombinant His-tagged enzyme) [Latilactobacillus sakei]
kcat: 930 s-1 for L-cysteine (pH 10.0, 35°C, recombinant His-tagged enzyme) [Latilactobacillus sakei]
kcat/KM: 80.87 mM-1 s-1 for L-cysteine (pH 10.0, 35°C, recombinant His-tagged enzyme) [Latilactobacillus sakei]
Function: structural modeling of Ls-MalY, structure comparisons, overview [Latilactobacillus sakei]
Source tissue: strain LK-145 is isolated from a Japanese sake seller as a high D-amino acid producer, and strain LT-13 is isolated from Moto, a starter of sake, as a low D-amino acid producer, using a medium of amylase digested rice as a carbon source [Latilactobacillus sakei]
Variants: K233A (site-directed mutagenesis, the mutant is only active with D-Ser, but inactive with L- or D-Cys, and L-Ser, in contrast to the wild-type enzyme) [Latilactobacillus sakei]; Y123A (site-directed mutagenesis, the mutant shows highly reduced activity with L-Cys compared to the wild-type enzyme, and is active with L-Ser in contrast to wild-type) [Latilactobacillus sakei]
Subunits: homohexamer (6 * 46000, recombinant His6-tagged enzyme, SDS-PAGE) [Latilactobacillus sakei]; structural modeling of Ls-MalY, structure comparisons, overview [Latilactobacillus sakei]
Molecular weight: 281000 Da (recombinant His6-tagged enzyme, gel filtration) [Latilactobacillus sakei]
pH optimum: 10 [Latilactobacillus sakei]
pH range: 7.5-11.5 (activity range, profile overview) [Latilactobacillus sakei]
Temperature optimum: 40 °C [Latilactobacillus sakei]
Temperature range: 20-45 °C (activity range, profile overview) [Latilactobacillus sakei]
Cloning: gene malY, DNA and amino acid sequence determination and analysis, genetic organization, sequence comparisons, recombinant expression of C-terminally His6-tagged wild-type and mutant enzymes in Escherichia coli strain BL21(DE3) [Latilactobacillus sakei]
Purification: recombinant His6-tagged wild-type and mutant enzymes from Escherichia coli strain BL21(DE3) by nickel affinity chromatography and dialysis, to homogeneity [Latilactobacillus sakei]
Names used: beta-lyase [Latilactobacillus sakei]; LACBS_00576 (locus name) [Latilactobacillus sakei]; MalY [Latilactobacillus sakei]; patB [Latilactobacillus sakei]

Oogai, S.; Fukuta, M.; Watanabe, K.; Inafuku, M.; Oku, H. Molecular characterization of mimosinase and cystathionine beta-lyase in the Mimosoideae subfamily member Mimosa pudica (2019), J. Plant Res., 132, 667-680 .
Organisms: Mimosa pudica
Protein: CBL (A0A0M3VI47)
Natural substrates and products: cystathionine + H2O -> homocysteine + pyruvate + NH3
Substrates and products: substrate docking study. The largest attractive force that stabilizes the amino group of the ethyl chain moiety is contributed by Arg433. The negative charge of the carboxyl group in the ethyl chain is balanced by a hydrogen bond between it and amino group of Lys271. The propyl chain moiety of cystathionine is stabilized by the guanidium groups of two residues, Arg179 and Arg122'. Phosphate group of PLP forms two hydrogen bonds between hydroxy hydrogen of Ser268 and guanidium hydrogen of Arg122'
Cofactors: pyridoxal 5'-phosphate (dependent on)
KM: 2.4 mM for cystathionine (pH 8.5, 37°C, recombinant enzyme)
kcat: 21000 s-1 for cystathionine (pH 8.5, 37°C, recombinant enzyme)
kcat/KM: 8750 mM-1 s-1 for cystathionine (pH 8.5, 37°C, recombinant enzyme)
Function: metabolism (molecular relationship between cystathionine beta-lyase and mimosinase (UniProt ID U6BYK3, EC 3.5.1.61). The recombinant Mp mimosinase degrades both mimosine and cystathionine with a much higher turnover number for mimosine compared with cystathionine, and Mp CBL utilizes only cystathionine as a substrate); homology modeling and molecular dynamics simulations of Mp CBL. Active site structure
Localisation: the enzyme sequence contains a signal peptide
Source tissue: leaf; seedling
pH optimum: 8
Temperature optimum: 50 °C
Thermal stability: 70 °C (purified recombinant GST-tagged enzyme, pH 8.0, stable up to)
Cloning: DNA and amino acid sequence determination and analysis, sequence comparisons and phylogenetic analysis and tree, recombinant expression of GST-tagged enzyme in Escherichia coli strain BL21(DE3)
Names used: CBL; Mp CBL

Ferla, M.P.; Brewster, J.L.; Hall, K.R.; Evans, G.B.; Patrick, W.M. Primordial-like enzymes from bacteria with reduced genomes (2017), Mol. Microbiol., 105, 508-524 .
Organisms: Candidatus Pelagibacter ubique, Candidatus Pelagibacter ubique HTCC1062, Escherichia coli, Thermotoga maritima, Thermotoga maritima ATCC 43589, Thermotoga maritima DSM 3109, Thermotoga maritima JCM 10099, Wolbachia pipientis, Wolbachia pipientis wMel
Protein: metC (Q4FME3) [Candidatus Pelagibacter ubique, Candidatus Pelagibacter ubique HTCC1062]; metC (P06721) [Escherichia coli]; aar (Q9X0Z7) [Thermotoga maritima, Thermotoga maritima ATCC 43589, Thermotoga maritima DSM 3109, Thermotoga maritima JCM 10099]; aar (Q73GL9) (endosymbiont of Drosophila melanogaster) [Wolbachia pipientis, Wolbachia pipientis wMel]
Natural substrates and products: cystathionine + H2O -> L-homocysteine + pyruvate + NH3 [Escherichia coli, Candidatus Pelagibacter ubique, Wolbachia pipientis, Thermotoga maritima, Candidatus Pelagibacter ubique HTCC1062]; the enzyme is a physiologically bifunctional alanine/glutamate racemase (EC 5.1.1.1/EC 5.1.1.3), it is not highly active, but it is clearly sufficient. The metC encoded L-alanine/L-glutamate racemase is a multifunctional CBL/ALR. CBL activity is no longer required in these bacteria [Wolbachia pipientis, Thermotoga maritima, Wolbachia pipientis wMel]
Substrates and products: no activity with O-acetylhomoserine or O-succinylhomoserine plus L-cysteine, the cystathionine gamma-synthase (metB, EC 2.5.1.48) activity of the enzyme is negligible [Thermotoga maritima]; the Escherichia coli cystathionine beta-lyase (CBL) also shows a promiscuous alanine racemase (ALR) activity (cf. EC 5.1.1.1). ALR catalyzes the interconversion of L-alanine and D-alanine [Escherichia coli]; the GLR (EC 5.1.1.3) activity of wMelCBL is very weak: approximately 3fold less efficient than cystathionine beta-elimination (EC 4.4.1.13) and 28fold less efficient than alanine racemization (EC 5.1.1.1) [Wolbachia pipientis]; the Pelagibacter ubique cystathionine beta-lyase (CBL) also shows a promiscuous alanine racemase (ALR) activity (cf. EC 5.1.1.1). ALR catalyzes the interconversion of L-alanine and D-alanine. The ALR activity of MBP-PuCBL is 40fold lower than its CBL activity [Candidatus Pelagibacter ubique, Candidatus Pelagibacter ubique HTCC1062]
Cofactors: pyridoxal 5'-phosphate [Escherichia coli, Candidatus Pelagibacter ubique, Wolbachia pipientis, Thermotoga maritima]
KM: Michaelis-Menten steady-state kinetics [Candidatus Pelagibacter ubique, Wolbachia pipientis, Thermotoga maritima]; 0.02 mM for cystathionine (recombinant His-tagged enzyme, pH 8.0, 37°C) [Wolbachia pipientis]; 0.4 mM for cystathionine (recombinant His-tagged enzyme, pH 8.0, 37°C, Tris buffer) [Thermotoga maritima]; 0.7 mM for cystathionine (recombinant His-tagged enzyme, pH 8.0, 37°C, bicine buffer) [Thermotoga maritima]; 1.3 mM for cystathionine (recombinant His-tagged enzyme, pH 8.0, 70°C, bicine buffer) [Thermotoga maritima]; 2.1 mM for cystathionine (recombinant MBP-tagged enzyme, pH 8.0, 37°C) [Candidatus Pelagibacter ubique]
kcat: 0.0011 s-1 for cystathionine (recombinant His-tagged enzyme, pH 8.0, 37°C) [Wolbachia pipientis]; 1 s-1 for cystathionine (recombinant MBP-tagged enzyme, pH 8.0, 37°C) [Candidatus Pelagibacter ubique]; 2.3 s-1 for cystathionine (recombinant His-tagged enzyme, pH 8.0, 37°C, Tris buffer) [Thermotoga maritima]; 3.3 s-1 for cystathionine (recombinant His-tagged enzyme, pH 8.0, 37°C, bicine buffer) [Thermotoga maritima]; 9.2 s-1 for cystathionine (recombinant His-tagged enzyme, pH 8.0, 70°C, bicine buffer) [Thermotoga maritima]
kcat/KM: 0.055 mM-1 s-1 for cystathionine (recombinant His-tagged enzyme, pH 8.0, 37°C) [Wolbachia pipientis]; 0.476 mM-1 s-1 for cystathionine (recombinant MBP-tagged enzyme, pH 8.0, 37°C) [Candidatus Pelagibacter ubique]; 4.71 mM-1 s-1 for cystathionine (recombinant His-tagged enzyme, pH 8.0, 37°C, bicine buffer) [Thermotoga maritima]; 5.75 mM-1 s-1 for cystathionine (recombinant His-tagged enzyme, pH 8.0, 37°C, Tris buffer) [Thermotoga maritima]; 7.08 mM-1 s-1 for cystathionine (recombinant His-tagged enzyme, pH 8.0, 70°C, bicine buffer) [Thermotoga maritima]
Function: evolution (several bacteria with reduced genomes lack alr, encoding alanine racemase (EC 5.1.1.1), but contain metC encoding cystathionine beta-lyase (CBL), which, in these organisms, is a multifunctional CBL/ALR. CBL activity is no longer required in these bacteria. Primordial-like enzymes may be an essential part of the adaptive strategy associated with streamlining. Evolutionary history of CBL) [Escherichia coli, Candidatus Pelagibacter ubique, Wolbachia pipientis, Thermotoga maritima]; metabolism (several bacteria with reduced genomes lack alr, encoding alanine racemase (EC 5.1.1.1), but contain metC encoding cystathionine beta-lyase (CBL), which, in these organisms, is a multifunctional CBL/ALR. CBL activity is no longer required in these bacteria) [Escherichia coli, Candidatus Pelagibacter ubique, Wolbachia pipientis, Thermotoga maritima]; comparisons of structure and function of CBL and ALR, overview [Escherichia coli]
Subunits: dimer (the Escherichia coli ALR dimer (PDB entry 2RJG) adopts a fold type III) [Escherichia coli]; tetramer (the Escherichia coli CBL tetramer (PDB entry 1CL1) adopts a fold type I) [Escherichia coli]
pH optimum: 8 (assay at) [Candidatus Pelagibacter ubique, Wolbachia pipientis, Thermotoga maritima]
Temperature optimum: 37 °C (assay at) [Candidatus Pelagibacter ubique, Wolbachia pipientis]; 70 °C [Thermotoga maritima]
Cloning: gene metC, phylogenetic analysis, the recombinant His6-tagged enzyme TmCBL is overexpressed in a metC-deficient DELTAmetC Escherichia coli mutant strain and can complement it. The enzyme rescues the alanine racemase knockout, Escherichia coli strain MB2795 (DELTAalrDELTAdadX), as quickly as expressing Escherichia coli ALR itself. Recombinant production of His6-tagged enzyme in a soluble form [Thermotoga maritima]; gene metC, phylogenetic analysis, the recombinant His6-tagged enzyme wMelCBL is overexpressed in a metC-deficient DELTAmetC Escherichia coli mutant strain and can complement it. The enzyme rescues the alanine racemase knockout, Escherichia coli strain MB2795 (DELTAalrDELTAdadX), as quickly as expressing Escherichia coli ALR itself. Recombinant production of His6-tagged enzyme in a soluble form [Wolbachia pipientis]; gene metC, phylogenetic analysis, the recombinant MBP-tagged enzyme PuCBL is overexpressed in a metC-deficient DELTAmetC Escherichia coli mutant strain and can complement it partially. The enzyme rescues the alanine racemase knockout, Escherichia coli strain MB2795 (DELTAalrDELTAdadX), as quickly as expressing Escherichia coli ALR itself. Attempts to optimize recombinant production of the Pelagibacter ubique enzyme (PuCBL) in a soluble form are unsuccessful [Candidatus Pelagibacter ubique]; gene metC, phylogenetic analysis. The recombinant enzyme EcCBL is overexpressed in a metC-deficient DELTAmetC Escherichia coli mutant strain and can complement it partially [Escherichia coli]